# TPP regulon

Organism: Lactobacillus reuteri JCM 1112
Source: RegPrecise 3
Regulator type: RNA regulatory element
Size: 7 genes in 3 operons
Method: comparative genomics reconstruction; positions are relative to the first gene's start codon

Regulated operons:
Operon ykoE-ykoD-ykoC
  Element: GAATAAATCTGGGGT... at -156 (score 71.9)
  ykoE (LAR_1550): Substrate-specific component YkoE of thiamin-regulated ECF transporter for HydroxyMethylPyrimidine
  ykoD (LAR_1551): Duplicated ATPase component YkoD of energizing module of thiamin-regulated ECF transporter for HydroxyMethylPyrimidine
  ykoC (LAR_1552): Transmembrane component YkoC of energizing module of thiamin-regulated ECF transporter for HydroxyMethylPyrimidine
Operon cytX
  Element: TTGCATAAACGGGGA... at -182 (score 59.3)
  cytX (LAR_1494): Predicted hydroxymethylpyrimidine transporter CytX
Operon thiM-thiD-thiE
  Element: TATTGCATTAGGGGT... at -162 (score 54.3)
  thiM (LAR_0968): Hydroxyethylthiazole kinase (EC 2.7.1.50)
  thiD (LAR_0969): Phosphomethylpyrimidine kinase (EC 2.7.4.7)
  thiE (LAR_0970): Thiamin-phosphate pyrophosphorylase (EC 2.5.1.3)

Biological process: Thiamine biosynthesis
Effector: Thiamine pyrophosphate
Regulator family: RF00059
Regulog: TPP - Lactobacillaceae
